MNXR182554: coenzyme A/dephospho-coenzyme A transport (Peroxisomal)

Reaction: 3'-dephospho-CoA (MNXM1104543) [side 1] + CoA (MNXM727276) [side 1] = 3'-dephospho-CoA (MNXM1104543) [side 2] + CoA (MNXM727276) [side 2]
Mass and charge balanced. Transport between compartments.
Compounds:
- 3'-dephospho-CoA (MNXM1104543; chebi:57328), C21H33N7O13P2S, charge -2, SMILES CC(C)(COP(=O)([O-])OP(=O)([O-])OC[C@H]1O[C@@H](N2C=NC3=C2N=CN=C3N)[C@H](O)[C@@H]1O)[C@@H](O)C(=O)NCCC(=O)NCCS
- CoA (MNXM727276; chebi:57287), C21H32N7O16P3S, charge -4, SMILES CC(C)(COP(=O)([O-])OP(=O)([O-])OC[C@H]1O[C@@H](N2C=NC3=C2N=CN=C3N)[C@H](O)[C@@H]1OP(=O)([O-])[O-])[C@@H](O)C(=O)NCCC(=O)NCCS

The same reaction in each source database:
- ModelSEED rxn38802 (coenzyme A/dephospho-coenzyme A transport (Peroxisomal); TRANS-RXNBWI-35.cx; TRANS-RXNBWI-36.cd; coenzyme A/dephospho-coenzyme A transport): CoA [inside] + Dephospho-CoA [inside] = CoA [outside] + Dephospho-CoA [outside]
- ModelSEED rxn38803 (TRANS-RXNBWI-36.cd; coenzyme A/dephospho-coenzyme A transport): CoA [inside] + Dephospho-CoA [inside] = CoA [outside] + Dephospho-CoA [outside]
